Curated chemical-gene interactions, Comparative Toxicogenomics Database
Organism: Rattus norvegicus

The compound results in decreased expression of mRNA:
- Gabra1, Pard6g, Pdcd6ip, Pdha1l1 (PMID 26923065)
- Cnr1, Crh (PMID 12968131)
- Th (PMID 18992715)

The compound results in increased expression of mRNA:
- Crabp1 (PMID 26923065)
- Htr1a (PMID 20438810)

The compound results in increased expression of protein:
- Drd1, Drd2 (PMID 20673846)

The compound results in increased phosphorylation of protein:
- Mapk1, Mapk3 (PMID 20081235)

The compound results in decreased phosphorylation of protein:
- Akt1 (PMID 31199905)

The compound results in decreased expression of protein:
- Cnr1 (PMID 31199905)

The compound results in increased activity of protein:
- Htr1a (PMID 20438810)

Interactions in context:
- [Poly I-C co-treated with the compound] results in decreased expression of ABHD2 mRNA (PMID 26923065)
- [Poly I-C co-treated with the compound] results in decreased expression of ABLIM1 mRNA (PMID 26923065)
- [Poly I-C co-treated with the compound] results in increased expression of ACADS mRNA (PMID 26923065)
- [Poly I-C co-treated with the compound] results in decreased expression of ADAM10 mRNA (PMID 26923065)
- [Poly I-C co-treated with the compound] results in decreased expression of AHCYL1 mRNA (PMID 26923065)
- [Poly I-C co-treated with the compound] results in decreased expression of AKAP5 mRNA (PMID 26923065)
- [Poly I-C co-treated with the compound] results in decreased expression of APP mRNA (PMID 26923065)
- [Poly I-C co-treated with the compound] results in decreased expression of ARFGEF3 mRNA (PMID 26923065)
- [Poly I-C co-treated with the compound] results in increased expression of ARG2 mRNA (PMID 26923065)
- [Poly I-C co-treated with the compound] results in increased expression of ARHGAP11A mRNA (PMID 26923065)
- [Poly I-C co-treated with the compound] results in decreased expression of ARHGAP44 mRNA (PMID 26923065)
- [Poly I-C co-treated with the compound] results in increased expression of ARHGAP9 mRNA (PMID 26923065)
- [Poly I-C co-treated with the compound] results in decreased expression of ARHGEF12 mRNA (PMID 26923065)
- [Poly I-C co-treated with the compound] results in decreased expression of ARHGEF7 mRNA (PMID 26923065)
- [Poly I-C co-treated with the compound] results in decreased expression of ARSB mRNA (PMID 26923065)
- [Poly I-C co-treated with the compound] results in increased expression of ART3 mRNA (PMID 26923065)
- [Poly I-C co-treated with the compound] results in decreased expression of ATP2B2 mRNA (PMID 26923065)
- [Poly I-C co-treated with the compound] results in decreased expression of ATXN3 mRNA (PMID 26923065)
- [Poly I-C co-treated with the compound] results in increased expression of BCL2A1 mRNA (PMID 26923065)
- [Poly I-C co-treated with the compound] results in increased expression of BIRC6 mRNA (PMID 26923065)
- [Poly I-C co-treated with the compound] results in increased expression of BLMH mRNA (PMID 26923065)
- [Poly I-C co-treated with the compound] results in decreased expression of BLTP1 mRNA (PMID 26923065)
- [Poly I-C co-treated with the compound] results in increased expression of BOLA2-PS4 mRNA (PMID 26923065)
- [Poly I-C co-treated with the compound] results in decreased expression of BRMS1L mRNA (PMID 26923065)
- [Poly I-C co-treated with the compound] results in decreased expression of BROX mRNA (PMID 26923065)
- [Poly I-C co-treated with the compound] results in increased expression of C10H16ORF90 mRNA (PMID 26923065)
- [Poly I-C co-treated with the compound] results in increased expression of C1QTNF7 mRNA (PMID 26923065)
- [Poly I-C co-treated with the compound] results in increased expression of CA3 mRNA (PMID 26923065)
- [Poly I-C co-treated with the compound] results in increased expression of CAGE1 mRNA (PMID 26923065)
- [Poly I-C co-treated with the compound] results in decreased expression of CAV1 mRNA (PMID 26923065)
- [Poly I-C co-treated with the compound] results in increased expression of CBX1 mRNA (PMID 26923065)
- [Poly I-C co-treated with the compound] results in decreased expression of CBX6 mRNA (PMID 26923065)
- [Poly I-C co-treated with the compound] results in increased expression of CCDC113 mRNA (PMID 26923065)
- [Poly I-C co-treated with the compound] results in decreased expression of CELF1 mRNA (PMID 26923065)
- [Poly I-C co-treated with the compound] results in increased expression of CFP mRNA (PMID 26923065)
- [Poly I-C co-treated with the compound] results in decreased expression of CHSY1 mRNA (PMID 26923065)
- [Poly I-C co-treated with the compound] results in increased expression of CIBAR2 mRNA (PMID 26923065)
- [Poly I-C co-treated with the compound] results in increased expression of CLCC1 mRNA (PMID 26923065)
- [Poly I-C co-treated with the compound] results in increased expression of CLEC14A mRNA (PMID 26923065)
- [Poly I-C co-treated with the compound] results in decreased expression of CLIP3 mRNA (PMID 26923065)
- [Poly I-C co-treated with the compound] results in decreased expression of CNNM1 mRNA (PMID 26923065)
- AM 251 inhibits the reaction [the compound results in decreased expression of CNR1 protein] (PMID 31199905)
- the compound binds to and results in increased activity of CNR1 protein (PMID 11558437)
- [Poly I-C co-treated with the compound] results in decreased expression of CNTN1 mRNA (PMID 26923065)
- [Poly I-C co-treated with the compound] results in increased expression of CRABP1 mRNA (PMID 26923065)
- Rimonabant inhibits the reaction [the compound results in decreased expression of CRH mRNA] (PMID 12968131)
- [Poly I-C co-treated with the compound] results in decreased expression of CTTNBP2 mRNA (PMID 26923065)
- [Poly I-C co-treated with the compound] results in decreased expression of CYFIP2 mRNA (PMID 26923065)
- [Poly I-C co-treated with the compound] results in decreased expression of CYRIA mRNA (PMID 26923065)
- [Poly I-C co-treated with the compound] results in increased expression of CYSRT1 mRNA (PMID 26923065)
- [Poly I-C co-treated with the compound] results in decreased expression of DAB1 mRNA (PMID 26923065)
- [Poly I-C co-treated with the compound] results in increased expression of DBIL5 mRNA (PMID 26923065)
- [Poly I-C co-treated with the compound] results in decreased expression of DCK mRNA (PMID 26923065)
- [Poly I-C co-treated with the compound] results in decreased expression of DCUN1D3 mRNA (PMID 26923065)
- [Poly I-C co-treated with the compound] results in decreased expression of DCUN1D4 mRNA (PMID 26923065)
- [Poly I-C co-treated with the compound] results in decreased expression of DDX3X mRNA (PMID 26923065)
- [Poly I-C co-treated with the compound] results in decreased expression of DLG1 mRNA (PMID 26923065)
- [Poly I-C co-treated with the compound] results in decreased expression of EEA1 mRNA (PMID 26923065)
- [Poly I-C co-treated with the compound] results in decreased expression of EPC2L1 mRNA (PMID 26923065)
- [Poly I-C co-treated with the compound] results in decreased expression of FAM107A mRNA (PMID 26923065)
- [Poly I-C co-treated with the compound] results in increased expression of FXYD3 mRNA (PMID 26923065)
- [Poly I-C co-treated with the compound] results in decreased expression of FYTTD1 mRNA (PMID 26923065)
- [Poly I-C co-treated with the compound] results in decreased expression of G3BP2 mRNA (PMID 26923065)
- [Poly I-C co-treated with the compound] results in decreased expression of GABRA1 mRNA (PMID 26923065)
- [Poly I-C co-treated with the compound] results in decreased expression of GABRB2 mRNA (PMID 26923065)
- [Poly I-C co-treated with the compound] results in decreased expression of GABRG2 mRNA (PMID 26923065)
- [Poly I-C co-treated with the compound] results in decreased expression of GDAP1 mRNA (PMID 26923065)
- [Poly I-C co-treated with the compound] results in decreased expression of GDI1 mRNA (PMID 26923065)
- [Poly I-C co-treated with the compound] results in increased expression of GET3 mRNA (PMID 26923065)
- [Poly I-C co-treated with the compound] results in decreased expression of GLCE mRNA (PMID 26923065)
- [Poly I-C co-treated with the compound] results in decreased expression of GLRB mRNA (PMID 26923065)
- [Poly I-C co-treated with the compound] results in decreased expression of GLYR1 mRNA (PMID 26923065)
- [Poly I-C co-treated with the compound] results in decreased expression of GMFB mRNA (PMID 26923065)
- [Poly I-C co-treated with the compound] results in increased expression of GMPPB mRNA (PMID 26923065)
- [Poly I-C co-treated with the compound] results in decreased expression of GPATCH2L mRNA (PMID 26923065)
- [Poly I-C co-treated with the compound] results in decreased expression of GPBP1 mRNA (PMID 26923065)
- [Poly I-C co-treated with the compound] results in decreased expression of HEY2 mRNA (PMID 26923065)
- [Poly I-C co-treated with the compound] results in decreased expression of IBTK mRNA (PMID 26923065)
- [Poly I-C co-treated with the compound] results in increased expression of IGSF6 mRNA (PMID 26923065)
- [Poly I-C co-treated with the compound] results in decreased expression of JCAD mRNA (PMID 26923065)
- [Poly I-C co-treated with the compound] results in decreased expression of KCNA2 mRNA (PMID 26923065)
- [Poly I-C co-treated with the compound] results in decreased expression of KCNIP4 mRNA (PMID 26923065)
- [Poly I-C co-treated with the compound] results in decreased expression of KCNQ5 mRNA (PMID 26923065)
- [Poly I-C co-treated with the compound] results in decreased expression of KIF5B mRNA (PMID 26923065)
- [Poly I-C co-treated with the compound] results in decreased expression of KIF5C mRNA (PMID 26923065)
- the compound inhibits the reaction [KNG1 promotes the reaction [Capsaicin results in increased secretion of TAC1 protein]] (PMID 15750287)
- [Poly I-C co-treated with the compound] results in decreased expression of KPNA3 mRNA (PMID 26923065)
- [Poly I-C co-treated with the compound] results in increased expression of LSM14B mRNA (PMID 26923065)
- [Poly I-C co-treated with the compound] results in decreased expression of MAL2 mRNA (PMID 26923065)
- SL 327 inhibits the reaction [the compound results in increased phosphorylation of MAPK1 protein] (PMID 20081235)
- SL 327 inhibits the reaction [the compound results in increased phosphorylation of MAPK3 protein] (PMID 20081235)
- [Poly I-C co-treated with the compound] results in decreased expression of MAPK4 mRNA (PMID 26923065)
- [Poly I-C co-treated with the compound] results in decreased expression of MAPK9 mRNA (PMID 26923065)
- [Poly I-C co-treated with the compound] results in decreased expression of MAPRE1 mRNA (PMID 26923065)
- [Poly I-C co-treated with the compound] results in decreased expression of MARCHF7 mRNA (PMID 26923065)
- [Poly I-C co-treated with the compound] results in decreased expression of MBLAC2 mRNA (PMID 26923065)
- [Poly I-C co-treated with the compound] results in decreased expression of MBP mRNA (PMID 26923065)
- [Poly I-C co-treated with the compound] results in decreased expression of MEF2C mRNA (PMID 26923065)
- [Poly I-C co-treated with the compound] results in increased expression of MICOS13 mRNA (PMID 26923065)
- [Poly I-C co-treated with the compound] results in decreased expression of MICU3 mRNA (PMID 26923065)
- [Poly I-C co-treated with the compound] results in increased expression of MRPS15 mRNA (PMID 26923065)
- [Poly I-C co-treated with the compound] results in decreased expression of MTPN mRNA (PMID 26923065)
- [Poly I-C co-treated with the compound] results in decreased expression of MTREX mRNA (PMID 26923065)
- [Poly I-C co-treated with the compound] results in decreased expression of NAA60 mRNA (PMID 26923065)
- [Poly I-C co-treated with the compound] results in decreased expression of NAPB mRNA (PMID 26923065)
- [Poly I-C co-treated with the compound] results in decreased expression of NAPEPLD mRNA (PMID 26923065)
- [Poly I-C co-treated with the compound] results in decreased expression of NBEA mRNA (PMID 26923065)
- [Poly I-C co-treated with the compound] results in decreased expression of NDST3 mRNA (PMID 26923065)
- [Poly I-C co-treated with the compound] results in decreased expression of NECAB1 mRNA (PMID 26923065)
- [Poly I-C co-treated with the compound] results in decreased expression of NLGN3 mRNA (PMID 26923065)
- [Poly I-C co-treated with the compound] results in increased expression of NMU mRNA (PMID 26923065)
- [Poly I-C co-treated with the compound] results in decreased expression of NRSN1 mRNA (PMID 26923065)
- [Poly I-C co-treated with the compound] results in increased expression of NUF2 mRNA (PMID 26923065)
- [Poly I-C co-treated with the compound] results in increased expression of OR4E1 mRNA (PMID 26923065)
- [Poly I-C co-treated with the compound] results in decreased expression of PAK2 mRNA (PMID 26923065)
- [Poly I-C co-treated with the compound] results in decreased expression of PARD6G mRNA (PMID 26923065)
- [Poly I-C co-treated with the compound] results in decreased expression of PCMTD1 mRNA (PMID 26923065)
- [Poly I-C co-treated with the compound] results in increased expression of PDAP1 mRNA (PMID 26923065)
- [Poly I-C co-treated with the compound] results in decreased expression of PDCD6IP mRNA (PMID 26923065)
- [Poly I-C co-treated with the compound] results in decreased expression of PDHA1L1 mRNA (PMID 26923065)
- [Poly I-C co-treated with the compound] results in decreased expression of PGAM1-PS11 mRNA (PMID 26923065)
- [Poly I-C co-treated with the compound] results in decreased expression of PHACTR1 mRNA (PMID 26923065)
- [Poly I-C co-treated with the compound] results in increased expression of PHF7 mRNA (PMID 26923065)
- [Poly I-C co-treated with the compound] results in decreased expression of PKIB mRNA (PMID 26923065)
- [Poly I-C co-treated with the compound] results in decreased expression of PLCXD2 mRNA (PMID 26923065)
- [Poly I-C co-treated with the compound] results in increased expression of PLEKHA8 mRNA (PMID 26923065)
- [Poly I-C co-treated with the compound] results in decreased expression of PLPPR4 mRNA (PMID 26923065)
- [Poly I-C co-treated with the compound] results in increased expression of PMVK mRNA (PMID 26923065)
- [Poly I-C co-treated with the compound] results in decreased expression of PRKCI mRNA (PMID 26923065)
- [Poly I-C co-treated with the compound] results in increased expression of PRODH2 mRNA (PMID 26923065)
- [Poly I-C co-treated with the compound] results in decreased expression of RAC1 mRNA (PMID 26923065)
- [Poly I-C co-treated with the compound] results in increased expression of RDM1 mRNA (PMID 26923065)
- [Poly I-C co-treated with the compound] results in decreased expression of RIMBP2 mRNA (PMID 26923065)
- [Poly I-C co-treated with the compound] results in decreased expression of RIMOC1 mRNA (PMID 26923065)
- [Poly I-C co-treated with the compound] results in decreased expression of RNF141 mRNA (PMID 26923065)
- [Poly I-C co-treated with the compound] results in increased expression of RPL31 mRNA (PMID 26923065)
- [Poly I-C co-treated with the compound] results in increased expression of RPS6KB2 mRNA (PMID 26923065)
- [Poly I-C co-treated with the compound] results in decreased expression of RTN4RL1 mRNA (PMID 26923065)
- [Poly I-C co-treated with the compound] results in increased expression of S100A3 mRNA (PMID 26923065)
- [Poly I-C co-treated with the compound] results in decreased expression of SEMA6D mRNA (PMID 26923065)
- [Poly I-C co-treated with the compound] results in decreased expression of SEPTIN6 mRNA (PMID 26923065)
- [Poly I-C co-treated with the compound] results in decreased expression of SGTB mRNA (PMID 26923065)
- [Poly I-C co-treated with the compound] results in decreased expression of SH3RF1 mRNA (PMID 26923065)
- [Poly I-C co-treated with the compound] results in decreased expression of SHROOM2 mRNA (PMID 26923065)
- [Poly I-C co-treated with the compound] results in decreased expression of SIDT1 mRNA (PMID 26923065)
- [Poly I-C co-treated with the compound] results in decreased expression of SLC14A1 mRNA (PMID 26923065)
- [Poly I-C co-treated with the compound] results in decreased expression of SLC17A7 mRNA (PMID 26923065)
- [Poly I-C co-treated with the compound] results in decreased expression of SLC25A12 mRNA (PMID 26923065)
- [Poly I-C co-treated with the compound] results in decreased expression of SLC25A14 mRNA (PMID 26923065)
- [Poly I-C co-treated with the compound] results in decreased expression of SLC2A13 mRNA (PMID 26923065)
- [Poly I-C co-treated with the compound] results in decreased expression of SLC3A1 mRNA (PMID 26923065)
- [Poly I-C co-treated with the compound] results in decreased expression of SLC4A10 mRNA (PMID 26923065)
- [Poly I-C co-treated with the compound] results in decreased expression of SMARCD1 mRNA (PMID 26923065)
- [Poly I-C co-treated with the compound] results in decreased expression of SNRK mRNA (PMID 26923065)
- [Poly I-C co-treated with the compound] results in decreased expression of SRSF12 mRNA (PMID 26923065)
- [Poly I-C co-treated with the compound] results in decreased expression of SRSF7 mRNA (PMID 26923065)
- [Poly I-C co-treated with the compound] results in decreased expression of STXBP6 mRNA (PMID 26923065)
- [Poly I-C co-treated with the compound] results in decreased expression of SVIP mRNA (PMID 26923065)
- [Poly I-C co-treated with the compound] results in decreased expression of SYT11 mRNA (PMID 26923065)
- the compound inhibits the reaction [Colforsin promotes the reaction [Capsaicin results in increased secretion of TAC1 protein]] (PMID 15750287)
- [Poly I-C co-treated with the compound] results in decreased expression of TBC1D9 mRNA (PMID 26923065)
- [Poly I-C co-treated with the compound] results in decreased expression of TECRL2 mRNA (PMID 26923065)
- [Poly I-C co-treated with the compound] results in decreased expression of TERF2IP mRNA (PMID 26923065)
- [Poly I-C co-treated with the compound] results in increased expression of TFB1M mRNA (PMID 26923065)
- bisindolylmaleimide I inhibits the reaction [the compound results in decreased expression of TH mRNA] (PMID 18992715)
- chelerythrine inhibits the reaction [the compound results in decreased expression of TH mRNA] (PMID 18992715)
- the compound inhibits the reaction [Colforsin results in increased expression of TH mRNA] (PMID 18992715)
- KT 5720 inhibits the reaction [the compound results in decreased expression of TH mRNA] (PMID 18992715)
- N-(2-(4-bromocinnamylamino)ethyl)-5-isoquinolinesulfonamide inhibits the reaction [the compound results in decreased expression of TH mRNA] (PMID 18992715)
- Pertussis Toxin inhibits the reaction [the compound results in decreased expression of TH mRNA] (PMID 18992715)
- [Poly I-C co-treated with the compound] results in decreased expression of THY1 mRNA (PMID 26923065)
- [Poly I-C co-treated with the compound] results in increased expression of TMEM266 mRNA (PMID 26923065)
- [Poly I-C co-treated with the compound] results in increased expression of TMEM273 mRNA (PMID 26923065)
- [Poly I-C co-treated with the compound] results in decreased expression of TMX1 mRNA (PMID 26923065)
- the compound inhibits the reaction [lipopolysaccharide, E. coli O26-B6 results in increased expression of TNF protein] (PMID 12509806)
- the compound inhibits the reaction [Lipopolysaccharides results in increased expression of TNF] (PMID 9353414)
- [Poly I-C co-treated with the compound] results in decreased expression of TNKS2 mRNA (PMID 26923065)
- [Poly I-C co-treated with the compound] results in decreased expression of TPD52 mRNA (PMID 26923065)
- [Poly I-C co-treated with the compound] results in decreased expression of TRIM2 mRNA (PMID 26923065)
- the compound binds to and results in increased activity of TRPV2 protein (PMID 18550765)
- [Poly I-C co-treated with the compound] results in decreased expression of TSPYL5 mRNA (PMID 26923065)
- [Poly I-C co-treated with the compound] results in decreased expression of TTC3 mRNA (PMID 26923065)
- [Poly I-C co-treated with the compound] results in decreased expression of TWSG1 mRNA (PMID 26923065)
- [Poly I-C co-treated with the compound] results in decreased expression of UBL4A mRNA (PMID 26923065)
- [Poly I-C co-treated with the compound] results in decreased expression of UBR1 mRNA (PMID 26923065)
- [Poly I-C co-treated with the compound] results in decreased expression of USP32 mRNA (PMID 26923065)
- [Poly I-C co-treated with the compound] results in decreased expression of VSNL1 mRNA (PMID 26923065)
- [Poly I-C co-treated with the compound] results in decreased expression of WAC mRNA (PMID 26923065)
- [Poly I-C co-treated with the compound] results in decreased expression of WDR47 mRNA (PMID 26923065)
- [Poly I-C co-treated with the compound] results in decreased expression of ZBTB6 mRNA (PMID 26923065)
- [Poly I-C co-treated with the compound] results in decreased expression of ZDHHC21 mRNA (PMID 26923065)
- [Poly I-C co-treated with the compound] results in decreased expression of ZFP354C mRNA (PMID 26923065)
- [Poly I-C co-treated with the compound] results in decreased expression of ZFP763 mRNA (PMID 26923065)
- [Poly I-C co-treated with the compound] results in decreased expression of ZFP955A mRNA (PMID 26923065)

Effects on cell and tissue processes:
- the compound results in decreased action potential, in Hippocampus, Neurons, Cells, Cultured (PMID 27262380)
- the compound inhibits the reaction [Iodoacetic Acid results in increased behavioral response to pain], in Leg (PMID 30945071)
- Rimonabant inhibits the reaction [the compound inhibits the reaction [Iodoacetic Acid results in increased behavioral response to pain]], in Leg (PMID 30945071)
- the compound inhibits the reaction [Iodoacetic Acid results in decreased exploration behavior] (PMID 30945071)
- the compound inhibits the reaction [alpha-Amino-3-hydroxy-5-methyl-4-isoxazolepropionic Acid results in increased neuron death], in Retina, Amacrine Cells (PMID 31199905)
- the compound inhibits the reaction [Camptothecin results in increased positive regulation of apoptotic process], in PC12 Cells (PMID 15380375)

Compound: HU 211 (MeSH C062018)
